Organism: Corynebacterium aurimucosum (strain ATCC 700975 / DSM 44827 / CIP 107346 / CN-1) (Corynebacterium nigricans)

Sub-pathway: pyruvate from D-glyceraldehyde 3-phosphate
Step 2 of 5: Phosphoglycerate kinase, gene pgk (cauri_1201), UniProt C3PG40, EC 2.7.2.3
  (2R)-3-phosphoglycerate + ATP = (2R)-3-phospho-glyceroyl phosphate + ADP [RHEA:14801]
  Location: Cytoplasm
  Evidence for the pathway: by sequence model
Step 4 of 5: Enolase, gene eno (cauri_0914), UniProt C3PFA7, EC 4.2.1.11
  (2R)-2-phosphoglycerate = phosphoenolpyruvate + H2O [RHEA:10164]
  Cofactors: Mg(2+)
  Location: Cytoplasm. Secreted. Cell surface
  Evidence for the pathway: by sequence model

Pathway: glycolysis (carbohydrate degradation) in Corynebacterium aurimucosum (strain ATCC 700975 / DSM 44827 / CIP 107346 / CN-1) (Corynebacterium nigricans).
